Once again on rapamycin-induced insulin resistance and longevity: despite of or owing to
Once again on rapamycin-induced insulin resistance and longevity: despite of or owing to. Mikhail V. Blagosklonny. Aging (Albany NY). 2012 May;4(5):350-358. PMC3384435, Figure 2

(A) Calorie restriction. Deactivation of the nutrient-sensing mTOR pathway results in insulin sensitivity.(B) Knockout of S6K1 in mice abolishes feedback block of insulin signaling, resulting in insulin sensitivity [].(C) Decreased levels of growth hormone (GH). In mice, absence of GH or GH receptor leads to a remarkable extension of longevity []. GH receptor deficiency is associated with a reduction in pro-aging signaling, cancer, and diabetes in humans []. Growth hormone signaling accelerates aging in mammals []. Remarkably, growth stimulation promotes cellular aging, when cells cannot proliferate [, ]. Thus, the growth promoting pathways such as mTOR are involved in both organismal and cellular aging.(D) Acute treatment with rapamycin. Deactivation of the nutrient-sensing mTOR pathway abolishes a feedback block of insulin signaling, resulting in insulin sensitivity [].
